Text mining of the figure suggests these Homo sapiens genes: APC, LCK, SYK, CD80, CD86, ITK, STAP2, VAV1, LAT, PLCG1, GRB2, RHOA, ICOS, CD28

Caption: TCR-signaling and co-stimulatory pathways affected in AITL. Peptides/antigens bind to the MHC-class molecules and engage the TCR. The TCR signaling strength depends on the co-stimulatory molecules, e.g., CD28 or CTLA-4. This is followed by a series of events leading to the phosphorylation of the different components of the TCR complex. Genes mutated in the TCR-signaling pathway in AITL are indicated in red and mostly lead to antigen-independent hyper-activation of TCR signaling. Aberrant fusion proteins of the TCR signaling pathway are often encountered in AITL and are indicated in the box. Figure generated by Biorender.com.
Paper: Novel T Follicular Helper-like T-Cell Lymphoma Therapies: From Preclinical Evaluation to Clinical Reality. Adrien Krug, et al. Cancers (Basel). 2022 May;14(10):2392. PMC9139536, F3
Pathway figure: Novel T Follicular Helper-like T-Cell Lymphoma Therapies: From Preclinical Evaluation to Clinical Reality
